# CAMK2A
Organism: Homo sapiens
Protein name: Calcium/calmodulin-dependent protein kinase type II subunit alpha

Ligands in cell-cell communication lists:
- GNRH1 (Progonadoliberin-1): listed by NicheNet v2